Ortholog: DNA replication regulator DPB11
KEGG ortholog K03507
Symbol: DPB11

## Genes in model organisms
Saccharomyces cerevisiae (budding yeast): DPB11
Schizosaccharomyces pombe (fission yeast): rad4
